Hoga1 (MGI:MGI:1914682)
GO-CAM causal activity model. Organism: Mus musculus.

Other statements:
- Hoga1 (located in mitochondrion (part of brain)) [high throughput direct assay: PMID 14651853]
- Hoga1 (located in mitochondrion (part of heart)) [high throughput direct assay: PMID 14651853]
- Hoga1 (located in mitochondrion (part of liver)) [high throughput direct assay: PMID 14651853]
- Hoga1 (located in mitochondrion (part of metanephros)) [high throughput direct assay: PMID 14651853]
- Hoga1 (located in mitochondrion) [high throughput direct assay: PMID 18614015]